Lpxn (leupaxin)
Mus musculus, PhosphoSitePlus regulatory sites

Protein type: Adaptor/scaffold; Cytoskeletal; Motility/polarity/chemotaxis
UniProt: Q99N69

Modified sites with a known effect (1):
- Y72 phosphorylation: NIQEPNVySEVQEPK | function: activity, induced | note: important for laupaxin-mediated repression of BCR-induced IL-2 production | PMID 17640867
